Organism: Schizosaccharomyces pombe (strain 972 / ATCC 24843) (Fission yeast)

Sub-pathway: L-glutamate 5-semialdehyde from L-glutamate
Step 1 of 2: Probable glutamate 5-kinase, gene SPAC17H9.13c, UniProt O13810, EC 2.7.2.11
  L-glutamate + ATP = L-glutamyl 5-phosphate + ADP [RHEA:14877]
  Location: Cytoplasm
  Function: Catalyzes the transfer of a phosphate group to glutamate to form glutamate 5-phosphate which rapidly cyclizes to 5-oxoproline.
Step 2 of 2: Probable gamma-glutamyl phosphate reductase, gene pro1, UniProt Q9UT44, EC 1.2.1.41
  L-glutamate 5-semialdehyde + phosphate + NADP(+) = L-glutamyl 5-phosphate + NADPH + H(+) [RHEA:19541]
  Function: Catalyzes the NADPH dependent reduction of L-gamma-glutamyl 5-phosphate into L-glutamate 5-semialdehyde and phosphate. The product spontaneously undergoes cyclization to form 1-pyrroline-5-carboxylate (By similarity).

Sub-pathway: L-glutamate 5-semialdehyde from L-ornithine
Step 1 of 1: Ornithine aminotransferase car2, gene car2, UniProt Q9P7L5, EC 2.6.1.13
  a 2-oxocarboxylate + L-ornithine = L-glutamate 5-semialdehyde + an L-alpha-amino acid [RHEA:13877]
  Cofactors: pyridoxal 5'-phosphate
  Location: Cytoplasm. Nucleus

Sub-pathway: L-proline from L-glutamate 5-semialdehyde
Step 1 of 1: Pyrroline-5-carboxylate reductase, gene pro3, UniProt Q9P7Y7, EC 1.5.1.2
  L-proline + NADP(+) = (S)-1-pyrroline-5-carboxylate + NADPH + 2 H(+) [RHEA:14109]
  L-proline + NAD(+) = (S)-1-pyrroline-5-carboxylate + NADH + 2 H(+) [RHEA:14105]

Pathway: L-proline biosynthesis (amino-acid biosynthesis) in Schizosaccharomyces pombe (strain 972 / ATCC 24843) (Fission yeast).
